Pathway figure: Metabolic engineering of Escherichia coli BW25113 for the production of 5-Aminolevulinic Acid based on CRISPR/Cas9 mediated gene knockout and metabolic pathway modification
Paper: Metabolic engineering of Escherichia coli BW25113 for the production of 5-Aminolevulinic Acid based on CRISPR/Cas9 mediated gene knockout and metabolic pathway modification. Changchuan Ye, et al. J Biol Eng. 2022;16:26. PMC9563957, F7

Caption: Schematic presentation ALA of production in E. coli via both C4 and C5 pathways. Glycine was added to the culture medium as a substrate for the C4 pathway. G6P, glucose-6-phosphate; Pyr, pyruvate; Ket, α-ketoglutarate; Glu, glutamate; GlutRNA, Glutamyl-tRNA; GSA, glutamate 1-semialdehyde aminotransferase; ALA, 5-aminolevulinic acid; PBG, porphobilinogen
